A biochemical reaction

[Equation]
ATP + Protamine <=> ADP + O-Phosphoprotamine

[Compounds]
* ATP (C00002, C10H16N5O13P3)
* ADP (C00008, C10H15N5O10P2)
* Protamine (C01609)
* O-Phosphoprotamine (C02729)

[Substrate-product pairs]
* ATP / ADP (RC00002)

Name of this reaction: ATP:protamine O-phosphotransferase
KEGG reaction R03632

[Enzymes]
* non-specific serine/threonine protein kinase (EC 2.7.11.1)
